Butyrates
Bos taurus, Comparative Toxicogenomics Database, MeSH D002087

Interactions in context:
- SMPD1 protein affects the reaction [Butyrates results in increased abundance of Ceramides] (PMID 20061541)
